Glyoxylate Metabolism in Escherichia coli 042
Subsystem of iEC042_1314, a genome-scale metabolic model of Escherichia coli 042. It holds 4 reactions and 4 genes.

reaction | equation | compartment | EC | gene rule | PMID
Glyoxalate carboligase | 2 Glyoxylate + H+ → 2-Hydroxy-3-oxopropanoate + CO2 | cytosol | 4.1.1.47 | gcl | -
Glycerate kinase | ATP + (R)-Glycerate → 3-Phospho-D-glycerate + ADP + H+ | cytosol | 2.7.1.31 | glxK | -
Glycolate dehydrogenase (NAD) | Glyoxylate + H+ + NADH → Glycolate + NAD+ | cytosol | 1.1.1.79, 1.1.1.26, 1.1.1.29 | tkrA or EC042_1098 | -
Glycolate dehydrogenase (NADP) | Glyoxylate + H+ + NADPH → Glycolate + NADP+ | cytosol | 1.1.1.79 | EC042_1098 or tkrA | -